Organism: Homo sapiens

## Subunits
Dedicator of cytokinesis protein 1 (DOCK1, UniProt Q14185). Involved in cytoskeletal rearrangements required for phagocytosis of apoptotic cells and cell motility. Functions as a guanine nucleotide exchange factor (GEF), which activates Rac Rho small GTPases by exchanging bound GDP for free GTP. Its GEF activity may be enhanced by ELMO1
Engulfment and cell motility protein 1 (ELMO1, UniProt Q92556). Involved in cytoskeletal rearrangements required for phagocytosis of apoptotic cells and cell motility. Acts in assocation with DOCK1 and CRK. Was initially proposed to be required in complex with DOCK1 to activate Rac Rho small GTPases. May enhance the guanine nucleotide exchange factor (GEF) activity of DOCK1

Enzyme or complex: ELMO1-DOCK1 complex